Reaction: CO2 + 1-heptadecene + 2 H2O = H(+) + octadecanoate + H2O2
Mass and charge balanced.
Compounds:
- CO2 (MNXM13; chebi:16526), CO2, charge 0, SMILES O=C=O
- 1-heptadecene (MNXM56116; chebi:64502), C17H34, charge 0, SMILES C=CCCCCCCCCCCCCCCC
- H2O (WATER; mnx:WATER), H2O, charge 0, SMILES [H]O[H]
- H(+) (MNXM1; mnx:PROTON), H, charge 1, SMILES [H+]
- octadecanoate (MNXM236; chebi:25629), C18H35O2, charge -1, SMILES CCCCCCCCCCCCCCCCCC(=O)[O-]
- H2O2 (MNXM732620; chebi:16240), H2O2, charge 0, SMILES [H]OO[H]

The same reaction in each source database:
- MetaCyc: stearate + hydrogen peroxide + H+ => 1-heptadecene + CO2 + 2 H2O
- ModelSEED: H2O2 + H+ + ocdca = 2 H2O + CO2 + 1-heptadecene

Names: RXN-13244.c

Source identifiers: MetaCyc RXN-13244, ModelSEED rxn23498
MetaNetX MNXR117967
